Pathway figure: Comparison of In Vivo Gene Expression Profiling of RPE/Choroid following Intravitreal Injection of Dexamethasone and Triamcinolone Acetonide.
Paper: Comparison of In Vivo Gene Expression Profiling of RPE/Choroid following Intravitreal Injection of Dexamethasone and Triamcinolone Acetonide. Zeljka Smit-McBride, et al. J Ophthalmol. 2016;2016:9856736. PMC4939337, F4

Caption: Represented is the canonical pathway “Circadian Rhythm Signaling” overlaid with the expression data from the following: (a) DEX versus Con at 1 week, (b) TAA versus Con at 1 week, (c) DEX versus Con at 1 month, and (d) TAA versus Con at 1 month postinjection. Data is represented as fold change of sample to control, p < 0.05 from ANOVA analysis. Red color means upregulation, while green means downregulation of the gene expression.
